Pathway: fatty acid biosynthesis
Organism: Prochlorococcus marinus subsp. pastoris (strain CCMP1986 / NIES-2087 / MED4)

Class: Lipid metabolism

Member: Acyl carrier protein, gene acpP (PMM1608), UniProt Q7UZQ0
  Location: Cytoplasm
  Function: Carrier of the growing fatty acid chain in fatty acid biosynthesis.
  Evidence for the pathway: by sequence model
Member: Beta-ketoacyl-[acyl-carrier-protein] synthase III, gene fabH (PMM0136), UniProt Q7V3E0, EC 2.3.1.180
  malonyl-[ACP] + acetyl-CoA + H(+) = 3-oxobutanoyl-[ACP] + CO2 + CoA [RHEA:12080]
  Location: Cytoplasm
  Function: Catalyzes the condensation reaction of fatty acid synthesis by the addition to an acyl acceptor of two carbons from malonyl-ACP. Catalyzes the first condensation reaction which initiates fatty acid synthesis and may therefore play a role in governing the total rate of fatty acid production. Possesses both acetoacetyl-ACP synthase and acetyl transacylase activities. Its substrate specificity determines the biosynthesis of branched-chain and/or straight-chain of fatty acids.
  Evidence for the pathway: by sequence model
